Organism: Staphylococcus aureus (strain bovine RF122 / ET3-1)

Sub-pathway: staphyloxanthin from farnesyl diphosphate
Step 1 of 5: 4,4'-diapophytoene synthase, gene crtM (SAB2435c), UniProt Q2YWE7, EC 2.5.1.96
  2 (2E,6E)-farnesyl diphosphate = 15-cis-4,4'-diapophytoene + 2 diphosphate [RHEA:31547]
  Cofactors: Mg(2+)
  Function: Involved in the biosynthesis of the yellow-orange carotenoid staphyloxanthin, which plays a role in the virulence via its protective function against oxidative stress. Catalyzes the head-to-head condensation of two molecules of farnesyl diphosphate (FPP) into the colorless C(30) carotenoid 4,4'-diapophytoene (dehydrosqualene).
  Evidence for the pathway: by similarity
Step 2 of 5: 4,4'-diapophytoene desaturase (4,4'-diaponeurosporene-forming), gene crtN (SAB2434c), UniProt Q2YWE8, EC 1.3.8.-
  15-cis-4,4'-diapophytoene + 3 FAD + 3 H(+) = all-trans-4,4'-diaponeurosporene + 3 FADH2 [RHEA:42800]
  Function: Involved in the biosynthesis of the yellow-orange carotenoid staphyloxanthin, which plays a role in the virulence via its protective function against oxidative stress. Catalyzes three successive dehydrogenation reactions that lead to the introduction of three double bonds into 4,4'-diapophytoene (dehydrosqualene), with 4,4'-diapophytofluene and 4,4'-diapo-zeta-carotene as intermediates, and 4,4'-diaponeurosporene (the major deep-yellow pigment in staphylococci strains) as the end product.
  Evidence for the pathway: by similarity
Step 3 of 5: 4,4'-diaponeurosporene oxygenase, gene crtP (SAB2437c), UniProt Q2YWE5, EC 1.14.99.-
  all-trans-4,4'-diaponeurosporene + 2 AH2 + 2 O2 = 4,4'-diaponeurosporenal + 2 A + 3 H2O [RHEA:56104]
  Cofactors: FAD
  Function: Involved in the biosynthesis of the yellow-orange carotenoid staphyloxanthin, which plays a role in the virulence via its protective function against oxidative stress. Catalyzes the oxidation of the terminal methyl side group of 4,4'-diaponeurosporene to form 4,4'-diaponeurosporen-4-al.
  Evidence for the pathway: by similarity
Step 4 of 5: 4,4'-diaponeurosporenoate glycosyltransferase, gene crtQ (SAB2436c), UniProt Q2YWE6, EC 2.4.1.-
  Location: Cell membrane; Multi-pass membrane protein
  Function: Catalyzes the glycosylation of 4,4'-diaponeurosporenoate, i.e. the esterification of glucose at the C1'' position with the carboxyl group of 4,4'-diaponeurosporenic acid, to form glycosyl-4,4'-diaponeurosporenoate. This is a step in the biosynthesis of staphyloxanthin, an orange pigment present in most staphylococci strains (By similarity).
Step 5 of 5: Glycosyl-4,4'-diaponeurosporenoate acyltransferase, gene crtO (SAB2438c), UniProt Q2YWE4, EC 2.3.1.-
  Location: Cell membrane; Single-pass membrane protein
  Function: Catalyzes the acylation of glycosyl-4,4'-diaponeurosporenoate, i.e. the esterification of glucose at the C6'' position with the carboxyl group of the C(15) fatty acid 12-methyltetradecanoic acid, to yield staphyloxanthin. This is the last step in the biosynthesis of this orange pigment, present in most staphylococci strains (By similarity).

Pathway: staphyloxanthin biosynthesis (carotenoid biosynthesis) in Staphylococcus aureus (strain bovine RF122 / ET3-1).
